SynGO synapse annotation of Fzd3
Organism: Mus musculus
Type: Gene Ontology causal activity model
Rationale: Figure 1B: superresolution microscopy (3D-STORM) showed that Frizzled3 (FZD3) colocalized with presynaptic marker Bassoon but not with postsynaptic marker PSD-95. Based on the known transmembrane topology of this protein, "integral component of ... membrane" term was selected. As also depicted by authors in Figure 1C.. Experimental description: M&M: "Hippocampi were dissected from E18.5 mice, and hippocampal neuron culture was performed as previously described" antibody: anti-Frizzled3 (R&D Systems)
Gene products: Fzd3

Annotated activities:
1. activity of Fzd3 [PMID 34407949]
   occurs in: presynaptic active zone membrane (part of glutamatergic synapse (part of hippocampal formation)) [PMID 34407949]